# mitogen-activated protein kinase kinase kinase 5
Class: enzyme
Family: STE11 family
Genes: human MAP3K5; mouse Map3k5; rat Map3k5

Ligands:
- GS-444217 (inhibitor, inhibition; pIC50 8.5; human; PMID 26180085)
- MSC2032964A (inhibitor, inhibition; pIC50 7.0; human; PMID 21064192)
- compound 10 [PMID: 23147077] (inhibitor, inhibition; pIC50 8.0; human; PMID 23147077)
- compound 26 [PMID: 31710475] (inhibitor, inhibition; pIC50 8.2; human; PMID 31710475)
- compound 26 [PMID: 31710475] (inhibitor, inhibition; pIC50 6.8; human; PMID 31710475)
- selonsertib (inhibitor, inhibition; pIC50 8.5; human)